MNXR96055: L-glutamine/L-asparagine Na-dependent exchange (Asn-L in)

Reaction: L-asparagine [side 1] + Na(+) [side 1] + L-glutamine [side 2] = L-asparagine [side 2] + Na(+) [side 2] + L-glutamine [side 1]
Mass and charge balanced. Transport between compartments.

The same reaction in each source database:
- BiGG ASNGLNNaEx (L-glutamine/L-asparagine Na-dependent exchange (Asn-L in)): L-Asparagine [cytosol] + Sodium [cytosol] + L-Glutamine [extracellular] = L-Glutamine [cytosol] + L-Asparagine [extracellular] + Sodium [extracellular]
- Rhea 70891: L-asparagine(out) + L-glutamine(in) + Na(+)(out) = L-asparagine(in) + L-glutamine(out) + Na(+)(in)
- VMH ASNGLNNaEx: Sodium [extracellular] + L-asparagine [extracellular] + L-glutamine [cytosol] => Sodium [cytosol] + L-asparagine [cytosol] + L-glutamine [extracellular]
